AYT1 (SGD:S000003986)
GO-CAM causal activity model. Organism: Saccharomyces cerevisiae S288C.

Annotated activities:
- AYT1 acts in mycotoxin catabolic process [PMID 12478589]
- AYT1 has trichothecene 3-O-acetyltransferase activity [PMID 12478589]